A human disease entry

Genes:
  DNAJC3 (DnaJ heat shock protein family (Hsp40) member C3)

Pathways:
  Protein processing in endoplasmic reticulum (hsa04141)

Name of this disease: Ataxia, combined cerebellar and peripheral, with hearing loss and diabetes mellitus
KEGG disease H02430
Category: Nervous system disease

Ataxia, combined cerebellar and peripheral, with hearing loss and diabetes mellitus (ACPHD) is an autosomal recessive disorder caused by loss-of-function mutations in DNAJC3. It encodes ER protein which serves to attenuate late phases of ER stress. ACPHD is characterized by juvenile-onset diabetes and central and peripheral neurodegeneration, including ataxia, upper-motor-neuron damage, peripheral neuropathy, hearing loss, and cerebral atrophy.

Classification:
  Human diseases in ICD-11 classification > 20 Developmental anomalies > Multiple developmental anomalies or syndromes > LD2H  Syndromic genetic deafness

Cross-references:
  ICD-11: LD2H.Y
  ICD-10: G32.8
  OMIM: 616192

References:
  Ladiges WC et al. Pancreatic beta-cell failure and diabetes in mice with a deletion mutation of the endoplasmic reticulum molecular chaperone gene P58IPK. Diabetes 54:1074-81 (2005) doi:10.2337/diabetes.54.4.1074
  Synofzik M et al. Absence of BiP co-chaperone DNAJC3 causes diabetes mellitus and multisystemic neurodegeneration. Am J Hum Genet 95:689-97 (2014) doi:10.1016/j.ajhg.2014.10.013
